Pathway: nitrate reduction (assimilation)
Organism: Shewanella frigidimarina (strain NCIMB 400)

Class: Nitrogen metabolism

Member: Nitrate reductase, gene Sfri_1505, UniProt O33732, EC 1.7.5.1
  nitrate + a quinol = a quinone + nitrite + H2O [RHEA:56144]
  Cofactors: [4Fe-4S] cluster, Mo-bis(molybdopterin guanine dinucleotide)
  Location: Cytoplasm
Member: Cytochrome c-552, gene nrfA (Sfri_0622), UniProt Q087T3, EC 1.7.2.2
  6 Fe(III)-[cytochrome c] + NH4(+) + 2 H2O = 6 Fe(II)-[cytochrome c] + nitrite + 8 H(+) [RHEA:13089]
  Cofactors: Ca(2+), heme c
  Location: Periplasm
  Function: Catalyzes the reduction of nitrite to ammonia, consuming six electrons in the process.
  Evidence for the pathway: by sequence model
